Compound: Cannabisin D
KEGG compound C17908

[Properties]
- Formula: C36H36N2O8
- Exact mass: 624.2472
- Mol weight: 624.68

[Comment]
- Relative configuration

[Cross-references]
- PubChem: 163311894
- KNApSAcK: C00000664
